Organism: Pseudomonas aeruginosa PAO1
Source: PAMDB

Proteins:
probable amidase (PA4342); hypothetical protein (PA4163); aliphatic amidase (amiE, PA3366); probable amidase (PA0704); probable amidase (PA0202)

Metabolites:
ammonium; acrylate; H2O; acrylonitrile; acrylamide

Pathway: acrylonitrile degradation I (PWY-7308)